ABCD3: pathway-derived functional interactions
Reactome functional interaction network. Organism: Homo sapiens.

ABCD3 is functionally linked, without direction, to [same complex, shared input] PEX19, PEX3.
ABCD3 is functionally linked, without direction, to [same complex] ABCD1, ABCD2.